MNXR99976: Beta-1,4 N-acetylgalactosaminyltransferase

Reaction: UDP-N-acetyl-alpha-D-galactosamine + beta-D-galactosyl-N-(tetracosanoyl)sphingosine = UDP + GA2 (homo sapiens)
Not balanced or not checked.
Compounds:
- UDP-N-acetyl-alpha-D-galactosamine (MNXM1100890; chebi:67138), C17H25N3O17P2, charge -2, SMILES CC(=O)N[C@H]1[C@@H](OP(=O)([O-])OP(=O)([O-])OC[C@H]2O[C@@H](N3C=CC(=O)NC3=O)[C@H](O)[C@@H]2O)O[C@H](CO)[C@H](O)[C@@H]1O
- beta-D-galactosyl-N-(tetracosanoyl)sphingosine (MNXM1105733; chebi:75186), C48H93NO8, charge 0, SMILES CCCCCCCCCCCCC/C=C/[C@@H](O)[C@H](CO[C@@H]1O[C@H](CO)[C@H](O)[C@H](O)[C@H]1O)NC(=O)CCCCCCCCCCCCCCCCCCCCCCC
- UDP (MNXM1102128; chebi:58223), C9H11N2O12P2, charge -3, SMILES O=C1C=CN([C@@H]2O[C@H](COP(=O)([O-])OP(=O)([O-])[O-])[C@@H](O)[C@H]2O)C(=O)N1
- GA2 (homo sapiens) (MNXM1104128; biggM:ga2_hs), C39H69N2O18*, charge 0, SMILES [*]C(=O)N[C@@H](CO[C@@H]1O[C@H](CO)[C@@H](O[C@@H]2O[C@H](CO)[C@H](O[C@@H]3O[C@H](CO)[C@H](O)[C@H](O)[C@H]3NC(C)=O)[C@H](O)[C@H]2O)[C@H](O)[C@H]1O)[C@H](O)/C=C/CCCCCCCCCCCCC

The same reaction in each source database:
- BiGG GALGT1 (Beta-1,4 N-acetylgalactosaminyltransferase): H+ + GA2 (homo sapiens) + UDP C9H11N2O12P2 = Galactosyl glucosyl ceramide + UDP-N-acetyl-D-galactosamine
- BiGG HMR_0815 ((N-Acetylneuraminyl)-Galactosylglucosylceramide N-Acetylgalactosaminyltransferase): H+ + UDP C9H11N2O12P2 + GA2 (homo sapiens) = UDP-N-acetyl-D-galactosamine + Galactosyl glucosyl ceramide
